Equation: 3-phenylpyruvate + H(+) = 2-phenylacetaldehyde + CO2
Participants:
- 3-phenylpyruvate [keto-phenylpyruvate]: CHEBI:18005; formula C9H7O3, charge -1; SMILES O=C([O-])C(=O)Cc1ccccc1
- H(+) [hydron]: CHEBI:15378; formula H, charge 1; SMILES [H+]
- 2-phenylacetaldehyde [phenylacetaldehyde]: CHEBI:16424; formula C8H8O, charge 0; SMILES O=CCc1ccccc1
- CO2 [carbon dioxide]: CHEBI:16526; formula CO2, charge 0; SMILES O=C=O
Reaction SMILES (left to right): O=C([O-])C(=O)CC1=CC=CC=C1.[H+]>>[H]C(=O)CC1=CC=CC=C1.O=C=O
Status: approved, chemically balanced.
Specific form of: a 2-oxocarboxylate + H(+) = an aldehyde + CO2 (RHEA:11628)

Enzymes curated in Swiss-Prot (4 proteins, 1 organisms):
- Saccharomyces cerevisiae (strain ATCC 204508 / S288c) (Baker's yeast): PDC1 (P06169; experimental; PMID:12499363); PDC5 (P16467; experimental; PMID:12499363); PDC6 (P26263; experimental; PMID:12499363); ARO10 (Q06408; experimental; PMID:12499363, PMID:21501384)

Literature: PMID:21501384, PMID:12499363, PMID:4303395, PMID:12902239

Enzyme classification: EC 4.1.1.43, phenylpyruvate decarboxylase
Gene Ontology function: GO:0050177 phenylpyruvate decarboxylase activity
Cross-references: MetaCyc PHENYLPYRUVATE-DECARBOXYLASE-RXN; KEGG R01377
Rhea entry RHEA:14185.
